PRKCA (Homo sapiens): relations recorded in INOH
Pathway Commons derived these pairs by rule from the database's reactions. Any PMIDs belong to those reactions, and may not test the pair. Where INOH names a whole class, such as kinases, every member is listed, tested or not.

PRKCA controls phosphorylation of AKT1 [PMID 8978681, 9228007, 9445477, 9690513, 9722592, 10377409 and 1346 more]; AKT2 [PMID 15996891, 16303314]; AKT3 [PMID 15996891, 16303314].